SPATA46: pathway-derived functional interactions
Reactome functional interaction network. Organism: Homo sapiens.

- SPATA46 is acted on by [expression control] GATA2, STAT3, TAL1.